(R)-pantothenate biosynthesis in Acidithiobacillus ferrooxidans (strain ATCC 53993 / BNL-5-31) (Leptospirillum ferrooxidans (ATCC 53993))

Class: Cofactor biosynthesis

Sub-pathway: (R)-pantoate from 3-methyl-2-oxobutanoate
Step 1 of 2: 3-methyl-2-oxobutanoate hydroxymethyltransferase, gene panB (Lferr_1447), UniProt B5ES07, EC 2.1.2.11
  (6R)-5,10-methylene-5,6,7,8-tetrahydrofolate + 3-methyl-2-oxobutanoate + H2O = 2-dehydropantoate + (6S)-5,6,7,8-tetrahydrofolate [RHEA:11824]
  Cofactors: Mg(2+)
  Location: Cytoplasm
  Function: Catalyzes the reversible reaction in which hydroxymethyl group from 5,10-methylenetetrahydrofolate is transferred onto alpha-ketoisovalerate to form ketopantoate.
  Evidence for the pathway: by sequence model

Sub-pathway: (R)-pantothenate from (R)-pantoate and beta-alanine
Step 1 of 1: Pantothenate synthetase, gene panC (Lferr_1446), UniProt B5ES06, EC 6.3.2.1
  (R)-pantoate + beta-alanine + ATP = (R)-pantothenate + AMP + diphosphate + H(+) [RHEA:10912]
  Location: Cytoplasm
  Function: Catalyzes the condensation of pantoate with beta-alanine in an ATP-dependent reaction via a pantoyl-adenylate intermediate.
  Evidence for the pathway: by sequence model
